Regulog: PhnF - Rhodobacterales
Species: Rhodobacterales
Database: RegPrecise 3
Biological process: Phosphonate utilization
Regulator family: GntR/Others
Regulator type: Transcription factor
Regulation mode: repressor
Genomes: Silicibacter TM1040 (7 genes); Sulfitobacter sp. EE-36 (8 genes); Roseovarius nubinhibens ISM (9 genes); Silicibacter pomeroyi DSS-3 (8 genes); Oceanicola batsensis HTCC2597 (10 genes); Jannaschia sp. CCS1 (2 genes); Loktanella vestfoldensis SKA53 (8 genes); Roseobacter sp. MED193 (4 genes); Roseovarius sp. 217 (10 genes); Rhodobacterales bacterium HTCC2654 (9 genes); Paracoccus denitrificans PD1222 (8 genes)
Most common sites: TTGTCTAGTTGTATAGGACA, TTGTCTAGTTGTATAGACAA, TTGTCTATACAACTAGACAA, TTGTATAATAACATAGACAA, TTGTCTATGTTATTATACAA, TTCACTATACAACTAGACAA

Regulated gene orthologs, most conserved first:
- phnG (Methylphosphonate degradation complex, carbon-phosphorus lyase subunit PhnG): 10 of 11 genomes (TM1040_3703, EE36_08873, ISM_06260, SPO0468, OB2597_05575, SKA53_06737, MED193_17604, ROS217_04235, RB2654_09754, Pden_4782)
- phnH (Methylphosphonate degradation complex, carbon-phosphorus lyase subunit PhnH): 10 of 11 genomes (TM1040_3702, EE36_08878, ISM_06255, SPO0469, OB2597_05570, SKA53_06732, MED193_17609, ROS217_04240, RB2654_09749, Pden_4781)
- phnI (Methylphosphonate degradation complex, carbon-phosphorus lyase subunit PhnI): 10 of 11 genomes (TM1040_3701, EE36_08883, ISM_06250, SPO0470, OB2597_05565, SKA53_06727, MED193_17614, ROS217_04245, RB2654_09744, Pden_4780)
- phnN (Ribose 1,5-bisphosphokinase activity (phosphoribosyl diphosphate forming)): 10 of 11 genomes (TM1040_3697, EE36_08903, ISM_06230, SPO0474, OB2597_05540, Jann_2855, SKA53_06707, ROS217_04275, RB2654_09719, Pden_4776)
- phnF (Transcriptional regulator for phosphonate utilization, GntR family): 10 of 11 genomes (EE36_08868, ISM_06265, SPO0467, OB2597_05580, Jann_2856, SKA53_06742, MED193_17599, ROS217_04230, RB2654_09759, Pden_4783)
- phnJ (Methylphosphonate degradation complex, carbon-phosphorus lyase subunit PhnJ): 9 of 11 genomes (TM1040_3700, EE36_08888, ISM_06245, SPO0471, OB2597_05555, SKA53_06722, ROS217_04255, RB2654_09734, Pden_4779)
- phnK (Methylphosphonate degradation complex, carbon-phosphorus lyase subunit PhnK): 9 of 11 genomes (TM1040_3699, EE36_08893, ISM_06240, SPO0472, OB2597_05550, SKA53_06717, ROS217_04260, RB2654_09729, Pden_4778)
- phnL (Methylphosphonate degradation complex, carbon-phosphorus lyase subunit PhnL): 9 of 11 genomes (TM1040_3698, EE36_08898, ISM_06235, SPO0473, OB2597_05545, SKA53_06712, ROS217_04270, RB2654_09724, Pden_4777)
- phnM (Alpha-D-ribose-1-methylphosphonate-5-triphosphate hydrolase): 2 of 11 genomes (ISM_06225, OB2597_05535)
- Pden_0043 (Hydrolase, haloacid dehalogenase-like family): 2 of 11 genomes (ROS217_04250, RB2654_09739)
- corA (magnesium/cobalt transport protein, MIT family): 1 of 11 genomes (ROS217_04265)
